REC114 (SGD:S000004740)
Organism: Saccharomyces cerevisiae S288C
Type: Gene Ontology causal activity model

Annotated activities:
- REC114 has no recorded molecular function [no data found: GO_REF:0000015]
- REC114 acts in reciprocal meiotic recombination [mutant phenotype: PMID 8417989]
- REC114 acts in meiotic DNA double-strand break formation [author statement supported by traceable reference: PMID 9334324]
Other statements:
- REC114 (located in condensed nuclear chromosome) [direct assay: PMID 17558514]